hydroquinone + (2E)-geranyl diphosphate = (2E)-geranylhydroquinone + diphosphate
Rhea reaction RHEA:82475

Participants:
- hydroquinone: CHEBI:17594; formula C6H6O2, charge 0; SMILES Oc1ccc(O)cc1
- (2E)-geranyl diphosphate [geranyl diphosphate(3−)]: CHEBI:58057; formula C10H17O7P2, charge -3; SMILES CC(C)=CCC/C(C)=C/COP(=O)([O-])OP(=O)([O-])[O-]
- (2E)-geranylhydroquinone [geranylhydroquinone]: CHEBI:24233; formula C16H22O2, charge 0; SMILES CC(C)=CCC/C(C)=C/Cc1cc(O)ccc1O
- diphosphate [diphosphate(3−)]: CHEBI:33019; formula HO7P2, charge -3; SMILES O=P([O-])([O-])OP(=O)([O-])O
Reaction SMILES (left to right): OC1=CC=C(O)C=C1.CC(C)=CCC/C(C)=C/COP(=O)([O-])OP(=O)([O-])[O-]>>CC(C)=CCC/C(C)=C/CC1=CC(O)=CC=C1O.O=P([O-])([O-])OP(=O)([O-])O
Status: approved, chemically balanced.
Comment: Published in Erlan Yang, Yongpeng Yao, Yihan Liu, Zhaocui Sun, Ting Shi, Yuanyuan Pan, Shu-Shan Gao, Xudong Xu,Guoxu Ma,Gang Liu A Gatekeeper Residue Controls Aromatic Acceptor Specificity of the PHB-Type UbiA Prenyltransferases ACS Catal. 2023, 13, 20, 13717–13728 DOI:10.1021/acscatal.3c04085

Enzymes curated in Swiss-Prot (1 proteins, 1 organisms):
- Ampulloclitocybe clavipes (Club foot) (Clitocybe clavipes): claS, UbiA prenyltransferase claS (P9WEI6; physiological direction left-to-right; experimental)

Literature: PMID:38602511
